# Granulocyte macrophage colony-stimulating factors (GM-CSF)
KEGG drug group DG01782

## Class
Immunological agent
DG01753  Colony stimulating factor

## Members
D05066  Molgramostim (USAN/INN)
D05803  Sargramostim (USP/INN); Sargramostim (genetical recombination) (JAN)  <JP/US>
D05712  Regramostim (USAN/INN)
